Nicotinic acid-CoA ligase pyr1 (gene PYR1, UniProt Q4WLD5, HMDBP14147); also called Pyripyropene synthesis protein 1

Organism: Aspergillus fumigatus Af293
EC: 6.2.1.-
Specific function: Nicotinic acid-CoA ligase; part of the gene cluster that mediates the biosynthesis of pyripyropene A, a specific human acyl-coenzyme A:cholesterol acyltransferase 2 inhibitor (PubMed:20861902). The first step of the pathway is the synthesis of nicotinyl-CoA from nicotinic acid by the nicotinic acid-CoA ligase pyr1 (PubMed:20861902). Nicotinyl-CoA is then a substrate of polyketide synthase pyr2 to produce 4-hydroxy-6-(3-pyridinyl)-2H-pyran-2-one (HPPO) which is further prenylated by the polyprenyl transferase pyr6 to yield farnesyl-HPPO (PubMed:20861902). The next steps consist of an epoxidation of farnesyl-HPPO to epoxyfarnesyl-HPPO by FAD-dependent monooxygenase pyr5 and a cyclization of the terpenoid portion by the terpene cyclase pyr4 to yield deacetyl-pyripyropene E (PubMed:20861902). The 2 cytochrome P450 monooxygenases pyr3 and pyr9, and the 2 acetyltransferases pyr7 and pyr8 are involved in the conversion of deacetyl-pyripyropene E into pyripyropene A through several cycles of oxidation and acetylation steps (PubMed:20861902). Pyr7 acetylates deacetyl-pyripyropene E to pyripyropene E which is oxidized to 11-deacetyl-pyripyropene O by pyr3, which is in turn acetylated into pyripyropene O by pyr8 (PubMed:21224862, PubMed:26019565). Pyripyropene O is then oxidized to deacetyl-pyripyropene A by pyr9 (PubMed:21224862). Deacetyl-pyripyropene A is finally acetylated to pyripyropene A by pyr8 (PubMed:26019565).
Domains: AMP-binding (PF00501), DUF4009 (PF13193)

Pathways
terpenoid biosynthesis

Associated metabolites
Pyripyropene A

Gene Ontology
Biological process: secondary metabolic process; terpenoid biosynthetic process
Molecular function: CoA-ligase activity; ATP binding

References
PMID 16372009, PMID 8534106, PMID 18997389, PMID 19571395, PMID 21224862, PMID 26019565, PMID 20861902